Tyrosine-protein kinase JAK2 (JAK2, UniProt O60674)

Organism: Homo sapiens
EC: 2.7.10.2

Function
Non-receptor tyrosine kinase involved in various processes such as cell cycle progression, apoptosis, mitotic recombination, genetic instability and histone modifications. In the cytoplasm, plays a pivotal role in signal transduction via its association with cytokine receptors, which constitutes an initiating step in signaling for many members of the cytokine receptor superfamily including the receptors for growth hormone (GHR), prolactin (PRLR), leptin (LEPR), erythropoietin (EPOR), granulocyte-macrophage colony-stimulating factor (CSF2), thrombopoietin (THPO) and multiple interleukins. Following stimulation with erythropoietin (EPO) during erythropoiesis, it is autophosphorylated and activated, leading to its association with erythropoietin receptor (EPOR) and tyrosine phosphorylation of residues in the EPOR cytoplasmic domain. Also involved in promoting the localization of EPOR to the plasma membrane. Also acts downstream of some G-protein coupled receptors. Plays a role in the control of body weight. In the nucleus, plays a key role in chromatin by specifically mediating phosphorylation of 'Tyr-41' of histone H3 (H3Y41ph), a specific tag that promotes exclusion of CBX5 (HP1 alpha) from chromatin

Reactions it takes part in
Tyrosine-protein kinase JAK2 => [THPO-MPL complex:Tyrosine-protein kinase JAK2]
Tyrosine-protein kinase JAK2 => THPO-MPL-JAK2 complex

Regulation
BCR-ABL/GRB2/GAB2/SOS1 complex activates (+) Tyrosine-protein kinase JAK2
Tyrosine-protein kinase JAK2 activates (+) STAT5A homodimer complex
Tyrosine-protein kinase JAK2 activates (+) Myc proto-oncogene protein
Growth hormone receptor activates (+) Tyrosine-protein kinase JAK2
protein tyrosine phosphatase, non-receptor type 6 inhibits (-) Tyrosine-protein kinase JAK2
Suppressor of cytokine signaling 1 inhibits (-) Tyrosine-protein kinase JAK2
Tyrosine-protein kinase JAK2 activates (+) STAT5B homodimer complex
Tyrosine-protein kinase JAK2 activates (+) Insulin receptor substrate 1
[Erythropoietin:Erythropoietin receptor:1-phosphatidylinositol 4,5-bisphosphate phosphodiesterase gamma-1:Tyrosine-protein kinase JAK2:Tyrosine-protein phosphatase non-receptor type 6] activates (+) STAT5A homodimer complex
1-phosphatidylinositol 4,5-bisphosphate phosphodiesterase gamma-1 activates (+) [Erythropoietin:Erythropoietin receptor:1-phosphatidylinositol 4,5-bisphosphate phosphodiesterase gamma-1:Tyrosine-protein kinase JAK2:Tyrosine-protein phosphatase non-receptor type 6]
STAT5A homodimer complex activates (+) [Erythropoietin:Erythropoietin receptor:1-phosphatidylinositol 4,5-bisphosphate phosphodiesterase gamma-1:Tyrosine-protein kinase JAK2:Tyrosine-protein phosphatase non-receptor type 6]
[Erythropoietin:Erythropoietin receptor:1-phosphatidylinositol 4,5-bisphosphate phosphodiesterase gamma-1:Tyrosine-protein kinase JAK2:Tyrosine-protein phosphatase non-receptor type 6] activates (+) SHC-transforming protein 1